EC 3.3.2.10: soluble epoxide hydrolase (BRENDA) (part 16 of 26)

IC50 (continued):
- 0.00011 mM for [3-(4-methoxyphenyl)oxiran-2-yl](phenyl)methanone (IC50 is 0.00011 mM); Homo sapiens [Morisseau 1998]
- 0.00011 mM for [4-(bromomethyl)phenyl][3-(2-naphthyl)oxiran-2-yl]methanone (IC50 is 0.00011 mM); Mus musculus [Morisseau 1998]
- 0.00011 mM for ethyl 3-[4-(N-((2-trifluoromethyl)benzyl)benzamide)]-propanoate (pH 7.0, 22°C); Homo sapiens [Bloecher 2016]
- 0.00011 mM for methyl 6-[([1-[(2,4-dimethylphenyl)sulfonyl]piperidin-4-yl]carbonyl)amino]naphthalene-2-carboxylate (pH and temperature not specified in the publication); Homo sapiens [Pecic 2013]
- 0.00011 mM for N-[3-(3-morpholin-4-ylpropoxy)phenyl]-N2-[(3S,5S)-tricyclo[3.3.1.13,7]dec-1-yl]glycinamide; Homo sapiens [Anandan 2009]
- 0.00011 mM for N-[4-(methylsulfonyl)benzyl]-6-(3,3,3-trifluoropropoxy)pyridine-3-carboxamide; Homo sapiens [Taylor 2009]
- 0.000119 mM for N-(4-chlorophenyl)-3-[2-(dimethylamino)ethyl]-3-phenylpiperidine-1-carboxamide; Rattus norvegicus [Shen 2009b]
- 0.0001199 mM for 2-[2-(adamantan-1-yl)ethyl]-N-(3,5-dimethyladamantan-1-yl)hydrazine-1-carboxamide (pH 7.4, 37°C); Homo sapiens [Burmistrov 2018]
- 0.00012 mM for (E)-4-[N-((2-trifluoromethyl)benzyl)benzamide]-alpha-ethylcinnamic acid (pH 7.0, 22°C); Homo sapiens [Bloecher 2016]
- 0.00012 mM for 1-(5-hydroxypentyl)-3-tricyclo[3.3.1.13,7]dec-1-ylurea (recombinant enzyme expressed in Escherichia coli); Homo sapiens [Nishi 2010]
- 0.00012 mM for 2,3-epoxy-3-(4-bromophenyl)-1-phenyl-propan-1-one (IC50: 0.00012 mM); Solanum tuberosum [Morisseau 2000]
- 0.00012 mM for 3-[1-[(4-chlorophenyl)carbamoyl]-3-[4-(trifluoromethyl)phenyl]piperidin-3-yl]propanoic acid; Rattus norvegicus [Shen 2009b]
- 0.00012 mM for 4-(1-methyl-1H-1,2,3-triazol-4-yl)-N-(2-phenylcyclopropyl)piperidine-1-carboxamide; Homo sapiens [Shen 2009d]
- 0.00012 mM for 5-[1-[(4-chlorophenyl)carbamoyl]-3-phenylpiperidin-3-yl]pentanoic acid; Rattus norvegicus [Shen 2009b]
- 0.00012 mM for ethyl 2-ethyl 3-[4-(N-(4-fluoro(2-trifluoromethyl)benzyl)-benzamide)]propanoate (pH 7.0, 22°C); Homo sapiens [Bloecher 2016]
- 0.00012 mM for ethyl 2-phenyl 3-[4-(N-((2-trifluoromethyl)benzyl)benzamide)]-propanoate (pH 7.0, 22°C); Homo sapiens [Bloecher 2016]
- 0.00012 mM for N-(4,4-diphenyl-butyl)-nicotinamide; Homo sapiens [Eldrup 2009]
- 0.000126 mM for 1-[2-methyl-6-(methylamino)pyridin-4-yl]-N-[2-(trifluoromethyl)benzyl]piperidine-4-carboxamide (pH and temperature not specified in the publication); Rattus norvegicus [Thalji 2013]
- 0.000128 mM for 1-(5-hydroxypentyl)-3-tricyclo[3.3.1.13,7]dec-1-ylurea (recombinant enzyme expressed in Sf9 cells); Homo sapiens [Nishi 2010]
- 0.000128 mM for N-(2,4-dichloro-6-methylbenzyl)-1-[(2,4,6-trimethylphenyl)sulfonyl]piperidine-4-carboxamide; Homo sapiens [Xie 2009]
- 0.00013 mM for [3-(2-naphthyl)oxiran-2-yl](4-nitrophenyl)methanone (IC50 is 0.00013 mM); Mus musculus [Morisseau 1998]
- 0.00013 mM for N-(2,3-dihydro-1H-inden-1-yl)-4-[3-(pyridin-2-yl)-1,2,4-oxadiazol-5-yl]piperidine-1-carboxamide; Homo sapiens [Shen 2009d]
- 0.00014 mM for (4-bromophenyl)[3-(2-naphthyl)oxiran-2-yl]methanone (IC50 is 0.00014 mM); Mus musculus [Morisseau 1998]
- 0.00014 mM for 2,3-epoxy-3-(4-phenylphenyl)-1-phenyl-propan-1-one (IC50: 0.00014 mM); Mus musculus [Morisseau 2000]
- 0.00014 mM for [3-(2-naphthyl)oxiran-2-yl](phenyl)methanone (IC50 is 0.00014 mM); Mus musculus [Morisseau 1998]
- 0.00014 mM for [3-(4-phenoxycyclohexa-1,5-dien-1-yl)oxiran-2-yl](phenyl)methanone (IC50 is 0.00014 mM); Mus musculus [Morisseau 1998]
- 0.00014 mM for [4-(allyloxy)phenyl](3-phenyloxiran-2-yl)methanone (IC50 is 0.00014 mM); Homo sapiens [Morisseau 1998]
- 0.00014 mM for N-(4-[(3-phenyloxiran-2-yl)carbonyl]phenyl)acetamide (IC50 is 0.00014 mM); Homo sapiens [Morisseau 1998]
- 0.00014 mM for N-cyclohexyl-N'-(4-iodophenyl)urea (recombinant enzyme, pH 7.0, 22°C); Homo sapiens [Meirer 2016]
- 0.0001445 mM for N,N'-ethane-1,2-diylbis[N'-(3-chloroadamantan-1-yl)urea] (pH 7.4, 37°C); Homo sapiens [Burmistrov 2018]
- 0.00015 mM for (4-methylphenyl)[3-(2-naphthyl)oxiran-2-yl]methanol (IC50 is 0.00015 mM); Homo sapiens [Morisseau 1998]
- 0.00015 mM for 2,3-epoxy-3-(4-n-butylphenyl)-1-phenyl-propan-1-one (IC50: 0.00015 mM); Mus musculus [Morisseau 2000]
- 0.00015 mM for [3-(4-butylphenyl)oxiran-2-yl](phenyl)methanone (IC50 is 0.00015 mM); Mus musculus, Homo sapiens [Morisseau 1998]
- 0.00015 mM for N-(2,4-dichlorobenzyl)-1-[(4-fluoro-2-nitrophenyl)sulfonyl]piperidine-4-carboxamide; Homo sapiens [Xie 2009]
- 0.00015 mM for N-(3,3-diphenyl-propyl)-2-pyridine-3-ylacetamide; Rattus norvegicus [Eldrup 2009]
- 0.00015 mM for N1-(2,4-dichlorobenzyl)-N4-[2-(tetrahydro-2H-pyran-4-yl)ethyl]piperidine-1,4-dicarboxamide; Rattus norvegicus [Eldrup 2010]
- 0.00016 mM for 1-[4-methyl-6-(methylamino)pyrimidin-2-yl]-N-[2-(trifluoromethyl)benzyl]piperidine-4-carboxamide (pH and temperature not specified in the publication); Rattus norvegicus [Thalji 2013]
- 0.00016 mM for 2,3-epoxy-3-(4-ethylphenyl)-1-phenyl-propan-1-one (IC50: 0.00016 mM); Solanum tuberosum [Morisseau 2000]
- 0.00016 mM for 4-([3-(2-naphthyl)oxiran-2-yl]carbonyl)benzoic acid (IC50 is 0.00016 mM); Homo sapiens [Morisseau 1998]
- 0.00016 mM for [3-(2-naphthyl)oxiran-2-yl](4-nitrophenyl)methanone (IC50 is 0.00016 mM); Homo sapiens [Morisseau 1998]
- 0.00016 mM for [4-(bromomethyl)phenyl][3-(2-naphthyl)oxiran-2-yl]methanone (IC50 is 0.00016 mM); Homo sapiens [Morisseau 1998]
- 0.00016 mM for N-(3,5-dimethyladamantan-1-yl)-N'-(3,5,7-trimethyladamantan-1-yl)urea (pH 7.4, 37°C); Homo sapiens [Burmistrov 2018]
- 0.00016 mM for N-[2-(methylsulfonyl)benzyl]-6-(3,3,3-trifluoropropoxy)pyridine-3-carboxamide; Rattus norvegicus [Taylor 2009]
- 0.00016 mM for N-[3-(trifluoromethoxy)phenyl]-1,2-benzoxazol-3-amine; Homo sapiens [Shen 2009c]
- 0.000161 mM for 1,4-(phenylene)bis[[(adamant-1-yl)ethyl-1]urea] (pH and temperature not specified in the publication); Homo sapiens [Burmistrov 2014]
- 0.000164 mM for 1-[(4-tert-butylphenyl)sulfonyl]-N-(2,4-dichlorobenzyl)piperidine-4-carboxamide; Homo sapiens [Xie 2009]
- 0.00017 mM for 4'-[([2-(trifluoromethyl)phenyl]methyl)carbamoyl][1,1'-biphenyl]-4-carboxylic acid (pH 7.0, 22°C); Homo sapiens [Bloecher 2016]
- 0.00017 mM for ethyl 2-propyl 3-[4-(N-((2-trifluoromethyl)benzyl)benzamide)]-propanoate (pH 7.0, 22°C); Homo sapiens [Bloecher 2016]
- 0.00017 mM for N-(biphenyl-4-yl)-1,2-benzoxazol-3-amine; Homo sapiens [Shen 2009c]
- 0.000173 mM for N-[4-chloro-3-(trifluoromethyl)benzyl]-1-[(2,4,6-trimethylphenyl)sulfonyl]piperidine-4-carboxamide; Homo sapiens [Xie 2009]
- 0.000176 mM for 3-[1-[(4-chlorophenyl)carbamoyl]-3-[3-(trifluoromethyl)phenyl]piperidin-3-yl]propanoic acid; Rattus norvegicus [Shen 2009b]
- 0.000176 mM for 4-[1-[(4-chlorophenyl)carbamoyl]-3-phenylpiperidin-3-yl]butanoic acid; Rattus norvegicus [Shen 2009b]
- 0.000178 mM for 1-(2-((3-((3s,5s,7s)-adamantan-1-yl)ureido)methyl)benzyl)-1H-pyrrole-2-carboxylic acid (in 25 mM Bis-Tris-HCl, pH 7.0, at 37°C); Homo sapiens [la Buscato 2012]
- 0.0001792 mM for 1,2-(ethylene)bis[[(adamant-1-yl)methyl]urea] (pH and temperature not specified in the publication); Homo sapiens [Burmistrov 2014]
- 0.0001792 mM for N,N'-ethane-1,2-diylbis[N'-[(adamantan-1-yl)methyl]urea] (pH 7.4, 37°C); Homo sapiens [Burmistrov 2018]
- 0.00018 mM for (4-bromophenyl)[3-(2-naphthyl)oxiran-2-yl]methanone (IC50 is 0.00018 mM); Homo sapiens [Morisseau 1998]
- 0.00018 mM for 2,3-epoxy-3-(4-nitrophenyl)-1-phenyl-propan-1-one (IC50: 0.00018 mM); Mus musculus [Morisseau 2000]
- 0.00018 mM for N-(4-(N2-methyloxyoxalamido)benzyl)adamantanecarboxamide (in 25 mM Bis-Tris/HCl, pH 7.0, at 30°C); Homo sapiens [Kim 2014]
- 0.00018 mM for N-[2-chloro-4-(1H-tetrazol-5-yl)benzyl]-6-(3,3,3-trifluoropropoxy)pyridine-3-carboxamide; Rattus norvegicus [Taylor 2009]
- 0.00018 mM for N1-(2,4-dichlorobenzyl)-N4-(tetrahydro-2H-pyran-4-yl)piperidine-1,4-dicarboxamide; Rattus norvegicus [Eldrup 2010]
- 0.000185 mM for N-[2-[4-(benzyloxy)phenyl]ethyl]-2-hydroxy-3-[(3S,5S)-tricyclo[3.3.1.13,7]dec-1-yl]propanamide; Homo sapiens [Anandan 2009]
- 0.00019 mM for (4-methylphenyl)[3-(2-naphthyl)oxiran-2-yl]methanone (IC50 is 0.00019 mM); Homo sapiens [Morisseau 1998]
- 0.00019 mM for 2,3-epoxy-3-(4-methoxyphenyl)-1-phenyl-propan-1-one (IC50: 0.00019 mM); Solanum tuberosum [Morisseau 2000]
- 0.00019 mM for N-(4-(N2-methyl-N2-(methyloxy)oxalamido)benzyl)adamantanecarboxamide (in 25 mM Bis-Tris/HCl, pH 7.0, at 30°C); Homo sapiens [Kim 2014]
- 0.0002 mM for (4-methoxyphenyl)(3-phenyloxiran-2-yl)methanone (IC50 is 0.00020 mM); Homo sapiens [Morisseau 1998]
- 0.0002 mM for 1,1'-(benzene-1,3-diyldicarbonyl)bis[N-(2,4-dichlorobenzyl)piperidine-4-carboxamide]; Homo sapiens [Xie 2009]
- 0.0002 mM for 1-[(5-chlorothiophen-2-yl)sulfonyl]-N-(2,4-dichlorobenzyl)piperidine-4-carboxamide; Homo sapiens [Xie 2009]
- 0.0002 mM for 2,3-epoxy-3-(4-methoxyphenyl)-1-phenyl-propan-1-one (IC50: 0.0002 mM); Mus musculus [Morisseau 2000]
- 0.0002 mM for [3-(2-naphthyl)oxiran-2-yl](phenyl)methanone (IC50 is 0.0002 mM); Homo sapiens [Morisseau 1998]
- 0.0002 mM for [3-(4-bromophenyl)oxiran-2-yl](phenyl)methanone (IC50 is 0.0002 mM); Homo sapiens [Morisseau 1998]
- 0.0002 mM for [3-(4-methoxyphenyl)oxiran-2-yl](phenyl)methanone (IC50 is 0.0002 mM); Mus musculus [Morisseau 1998]
- 0.0002 mM for N-(2-methylbenzyl)-1-[4-methyl-6-(methylamino)-1,3,5-triazin-2-yl]piperidine-4-carboxamide (pH and temperature not specified in the publication); Rattus norvegicus [Thalji 2013]
- 0.0002 mM for N-(3,4-dichlorobenzyl)-3-(hydroxymethyl)piperidine-1-carboxamide; Rattus norvegicus [Eldrup 2010]
- 0.0002 mM for N-benzyl-1-[4-methyl-6-(methylamino)-1,3,5-triazin-2-yl]piperidine-4-carboxamide (pH and temperature not specified in the publication); Rattus norvegicus [Thalji 2013]
- 0.0002 mM for N-naphthalen-1-yl-1-[(2,4,6-trimethylphenyl)sulfonyl]piperidine-4-carboxamide; Homo sapiens [Xie 2009]
- 0.0002 mM for N-piperidin-1-yl-1-[(2,4,6-trimethylphenyl)sulfonyl]piperidine-4-carboxamide; Homo sapiens [Xie 2009]
- 0.0002 mM for scopoletin (pH 7, temperature not specified in the publication); Homo sapiens [Li 2020]
- 0.000204 mM for N-(4-(N1-methyl-N2-methyl-N2-(methyloxy)oxalamido)-benzyl)adamantanecarboxamide (in 25 mM Bis-Tris/HCl, pH 7.0, at 30°C); Homo sapiens [Kim 2014]
- 0.000205 mM for N,N'-octane-1,8-diylbis[N'-[2-(adamantan-1-yl)-2-phenylethyl]urea] (pH 7.4, 37°C); Homo sapiens [Burmistrov 2018]
- 0.000206 mM for 1-(2-hydroxyphenyl)-3-tricyclo[3.3.1.13,7]dec-1-ylurea (recombinant enzyme expressed in Escherichia coli); Homo sapiens [Nishi 2010]
- 0.00021 mM for 2,3-epoxy-1-(4-methoxyphenyl)-3-phenyl-propan-1-one (IC50: 0.00021 mM); Solanum tuberosum [Morisseau 2000]
- 0.00021 mM for 4-bromo-4'-methoxychalcone (IC50: 0.00021 mM); Solanum tuberosum [Morisseau 2000]
- 0.00021 mM for N-[4-(benzyloxy)phenyl]-2-oxo-2-[(3S,5S)-tricyclo[3.3.1.13,7]dec-1-yl]acetamide; Homo sapiens [Anandan 2009]
- 0.00021 mM for N1-(2,4-dichlorobenzyl)-N4-(2-methoxyethyl)piperidine-1,4-dicarboxamide; Rattus norvegicus [Eldrup 2010]
- 0.00022 mM for (4-bromophenyl)(3-phenyloxiran-2-yl)methanone (IC50 is 0.00022 mM); Homo sapiens [Morisseau 1998]
- 0.00022 mM for N-[4-(3-benzoyloxiran-2-yl)phenyl]acetamide (IC50 is 0.00022 mM); Mus musculus [Morisseau 1998]
- 0.00022 mM for N1-(2,4-dichlorobenzyl)-N4-[2-(pyrrolidin-1-yl)ethyl]piperidine-1,4-dicarboxamide; Rattus norvegicus [Eldrup 2010]
- 0.00022 mM for N1-(2,4-dichlorobenzyl)piperidine-1,4-dicarboxamide; Rattus norvegicus [Eldrup 2010]
- 0.00023 mM for (3-[4-(benzyloxy)phenyl]oxiran-2-yl)(phenyl)methanone (IC50 is 0.00023 mM); Homo sapiens [Morisseau 1998]
- 0.00023 mM for (4-methylphenyl)(3-phenyloxiran-2-yl)methanone (IC50 is 0.00023 mM); Homo sapiens [Morisseau 1998]
- 0.00023 mM for N1-(2,4-dichlorobenzyl)-N4-[2-(methylsulfonyl)ethyl]piperidine-1,4-dicarboxamide; Rattus norvegicus [Eldrup 2010]
- 0.000235 mM for 4-(1,3,4-oxadiazol-2-yl)-N-(2-phenylcyclopropyl)piperidine-1-carboxamide; Homo sapiens [Shen 2009d]
- 0.000249 mM for 3-methyl-3-phenyl-N-(pyridin-4-yl)piperidine-1-carboxamide; Rattus norvegicus [Shen 2009b]
- 0.00025 mM for (4-nitrophenyl)(3-phenyloxiran-2-yl)methanone (IC50 is 0.00025 mM); Homo sapiens [Morisseau 1998]
- 0.00025 mM for 1-[(2,4-dimethylphenyl)sulfonyl]-N-[4-(morpholin-4-yl)phenyl]piperidine-4-carboxamide (pH and temperature not specified in the publication); Homo sapiens [Pecic 2013]
- 0.00025 mM for ethyl 2-methyl 3-[4-(N-((2-trifluoromethyl)benzyl)benzamide)]-propanoate (pH 7.0, 22°C); Homo sapiens [Bloecher 2016]
- 0.000252 mM for 1-[4-[(cyclohexylcarbamoyl)amino]benzyl]-1H-pyrrole-2-carboxylic acid (in 25 mM Bis-Tris-HCl, pH 7.0, at 37°C); Homo sapiens [la Buscato 2012]
- 0.000258 mM for 1-(2-hydroxyphenyl)-3-tricyclo[3.3.1.13,7]dec-1-ylurea (recombinant enzyme expressed in Sf9 cells); Homo sapiens [Nishi 2010]
- 0.000258 mM for 1-[4-([[4-(trifluoromethoxy)phenyl]carbamoyl]amino)benzyl]-1H-pyrrole-2-carboxylic acid (in 25 mM Bis-Tris-HCl, pH 7.0, at 37°C); Homo sapiens [la Buscato 2012]
- 0.0002591 mM for N,N'-octane-1,8-diylbis[N'-[4-(adamantan-1-yl)phenyl]urea] (pH 7.4, 37°C); Homo sapiens [Burmistrov 2018]
- 0.000263 mM for tert-butyl 4-[([1-[(2,4-dimethylphenyl)sulfonyl]piperidin-4-yl]carbonyl)amino]piperidine-1-carboxylate (pH and temperature not specified in the publication); Homo sapiens [Pecic 2013]
- 0.0002686 mM for N-(3-ethyladamantan-1-yl)-N'-(1-propanoylpiperidin-4-yl)urea (pH 7.4, 37°C); Homo sapiens [Burmistrov 2018]
- 0.00027 mM for 4-bromo-4'-methoxychalcone (IC50: 0.00027 mM); Mus musculus [Morisseau 2000]
- 0.00027 mM for N-[2-(methylsulfonyl)benzyl]-6-(3,3,3-trifluoropropoxy)pyridine-3-carboxamide; Homo sapiens [Taylor 2009]
- 0.00027 mM for N-[4-(3-benzoyloxiran-2-yl)phenyl]acetamide (IC50 is 0.00027 mM); Homo sapiens [Morisseau 1998]
- 0.00027 mM for N-[4-(benzyloxy)phenyl]-2-hydroxy-3-[(3S,5S)-tricyclo[3.3.1.13,7]dec-1-yl]propanamide; Homo sapiens [Anandan 2009]
- 0.000274 mM for N-(1-acetylpiperidin-4-yl)-2-(tricyclo[3.3.1.13,7]dec-1-yl)acetamide; Homo sapiens [Tsai 2010]
- 0.00028 mM for (3-[4-(benzyloxy)phenyl]oxiran-2-yl)(phenyl)methanone (IC50 is 0.00028 mM); Mus musculus [Morisseau 1998]
- 0.00028 mM for 2-naphthyl(3-phenyloxiran-2-yl)methanone (IC50 is 0.00028 mM); Homo sapiens [Morisseau 1998]
- 0.00029 mM for (3-[4-(allyloxy)phenyl]oxiran-2-yl)(phenyl)methanone (IC50 is 0.00029 mM); Homo sapiens [Morisseau 1998]
- 0.00029 mM for (E)-phenyl(3-phenyloxiran-2-yl)methanone oxime (IC50 is 0.00029 mM); Homo sapiens [Morisseau 1998]
- 0.00029 mM for 1-[(2,4-dimethylphenyl)sulfonyl]-N-(4-fluorophenyl)piperidine-4-carboxamide (pH and temperature not specified in the publication); Homo sapiens [Pecic 2013]
- 0.00029 mM for 3-[1-[(4-chlorophenyl)carbamoyl]-3-(pyridin-2-yl)piperidin-3-yl]propanoic acid; Rattus norvegicus [Shen 2009b]
- 0.00029 mM for N-[5-[2-(2-ethoxyethoxy)ethoxy]pentyl]-N'-(4-hydroxyadamantan-1-yl)urea (pH 7.4, 37°C); Mus musculus [Liu 2015]
- 0.0003 mM for [3-(4-fluorophenyl)oxiran-2-yl](phenyl)methanone (IC50 is 0.0003 mM); Homo sapiens [Morisseau 1998]
- 0.0003 mM for phenyl(3-phenyloxiran-2-yl)methanone (IC50 is 0.0003 mM); Homo sapiens [Morisseau 1998]
- 0.000304 mM for 1-(3-((3-((3s,5s,7s)-adamantan-1-yl)ureido)methyl)benzyl)-1H-pyrrole-2-carboxylic acid (in 25 mM Bis-Tris-HCl, pH 7.0, at 37°C); Homo sapiens [la Buscato 2012]
- 0.000307 mM for N-(1,2-benzoxazol-3-yl)-3-methyl-3-phenylpiperidine-1-carboxamide; Rattus norvegicus [Shen 2009b]
- 0.00031 mM for 2-cyclohexa-1,5-dien-1-yl-3-(phenylsulfinyl)oxirane (IC50 is 0.00031 mM); Homo sapiens [Morisseau 1998]
- 0.00031 mM for N-[4-(benzyloxy)phenyl]-2-hydroxy-2-[(3S,5S)-tricyclo[3.3.1.13,7]dec-1-yl]acetamide; Homo sapiens [Anandan 2009]
- 0.00032 mM for (4-methoxyphenyl)(3-phenyloxiran-2-yl)methanone (IC50 is 0.00032 mM); Mus musculus [Morisseau 1998]
- 0.00032 mM for 2,3-epoxy-1-(4-methoxyphenyl)-3-phenyl-propan-1-one (IC50: 0.00032 mM); Mus musculus [Morisseau 2000]
- 0.00033 mM for 2-ethyl-3-[4-(N-(4-methoxy(2-trifluoromethyl)benzyl)-benzamide)]propionic acid (pH 7.0, 22°C); Homo sapiens [Bloecher 2016]
- 0.00033 mM for N-(2,4-dichlorobenzyl)-6-oxo-1,6-dihydropyridine-3-carboxamide; Rattus norvegicus [Taylor 2009]
- 0.000331 mM for 3-[1-[(4-chlorophenyl)carbamoyl]-3-(pyridin-3-yl)piperidin-3-yl]propanoic acid; Rattus norvegicus [Shen 2009b]
- 0.00034 mM for N-[3-[(2',4'-difluorobiphenyl-4-yl)methoxy]phenyl]piperidine-4-carboxamide; Homo sapiens [Shen 2009c]
- 0.00036 mM for [3-(4-methylphenyl)oxiran-2-yl](phenyl)methanone (IC50 is 0.00036 mM); Homo sapiens [Morisseau 1998]
- 0.00038 mM for 2,3-epoxy-3-(4-nitrophenyl)-1-phenyl-propan-1-one (IC50: 0.00038 mM); Solanum tuberosum [Morisseau 2000]
- 0.00039 mM for (4-fluorophenyl)(3-phenyloxiran-2-yl)methanone (IC50 is 0.00039 mM); Homo sapiens [Morisseau 1998]
- 0.00039 mM for N-[3-(3-morpholin-4-ylpropoxy)phenyl]cyclohexanecarboxamide; Homo sapiens [Anandan 2009]
- 0.000398 mM for [1-[(4-chlorophenyl)carbamoyl]-3-phenylpiperidin-3-yl]acetic acid; Rattus norvegicus [Shen 2009b]
- 0.0004 mM for 1-[4-methyl-6-(methylamino)-1,3,5-triazin-2-yl]-N-[3-(trifluoromethoxy)benzyl]piperidine-4-carboxamide (pH and temperature not specified in the publication); Rattus norvegicus [Thalji 2013]
- 0.0004 mM for ethyl (E)-3-[N-((2-trifluoromethyl)benzyl)benzamide]-alpha-ethylcinnamic acid (pH 7.0, 22°C); Homo sapiens [Bloecher 2016]
- 0.0004 mM for N-(2,4-dichlorobenzyl)-6-oxo-1,6-dihydropyridine-3-carboxamide; Homo sapiens [Taylor 2009]
- 0.000408 mM for N-(4-(N2-tert-butyloxyoxalamido)benzyl)adamantanecarboxamide (in 25 mM Bis-Tris/HCl, pH 7.0, at 30°C); Homo sapiens [Kim 2014]
- 0.0004086 mM for N,N'-1,2-phenylenebis[N'-(3-chloroadamantan-1-yl)urea] (pH 7.4, 37°C); Homo sapiens [Burmistrov 2018]
- 0.000413 mM for 3-[3-(biphenyl-4-yl)-1-[(4-chlorophenyl)carbamoyl]piperidin-3-yl]propanoic acid; Rattus norvegicus [Shen 2009b]
- 0.00042 mM for (4-iodophenyl)(3-phenyloxiran-2-yl)methanone (IC50 is 0.00042 mM); Homo sapiens [Morisseau 1998]
- 0.00043 mM for 4-(2,3-dihydro-1H-1,2,3-triazol-1-yl)-N-(2-phenylcyclopropyl)piperidine-1-carboxamide; Homo sapiens [Shen 2009d]
- 0.00043 mM for 6-amino-N-(2,4-dichlorobenzyl)pyridine-3-carboxamide; Rattus norvegicus [Taylor 2009]
- 0.00043 mM for pyridine-2-carboxylic acid (3,3-diphenyl-propyl)-amide; Rattus norvegicus [Eldrup 2009]
- 0.000436 mM for N-(3,5,7-trimethyladamantan-1-yl)-4-([[(3,5,7-trimethyladamantan-1-yl)carbamoyl]amino]methyl)piperidine-1-carboxamide (pH 7.4, 37°C); Mus musculus [Burmistrov 2018]
- 0.00045 mM for APAU (pH 7.5, 30°C); Felis catus [Hwang 2007]
- 0.000467 mM for 3-[1-[(4-chlorophenyl)carbamoyl]-3-(pyridin-4-yl)piperidin-3-yl]propanoic acid; Rattus norvegicus [Shen 2009b]
- 0.00047 mM for 6-[3-(trifluoromethyl)phenyl]-N-[5-(trifluoromethyl)pyridin-2-yl]-1,2-benzoxazol-3-amine; Homo sapiens [Shen 2009c]
- 0.00047 mM for [3-(4-isopropylphenyl)oxiran-2-yl](phenyl)methanone (IC50 is 0.00047 mM); Mus musculus [Morisseau 1998]
- 0.00048 mM for 2,3-epoxy-3-(4-fluorophenyl)-1-phenyl-propan-1-one (IC50: 0.00048 mM); Solanum tuberosum [Morisseau 2000]
- 0.00048 mM for 2-[methoxy(phenyl)methyl]-3-(2-naphthyl)oxirane (IC50 is 0.00048 mM); Mus musculus [Morisseau 1998]
- 0.00048 mM for [3-(4-heptylphenyl)oxiran-2-yl](phenyl)methanone (IC50 is 0.00048 mM); Homo sapiens [Morisseau 1998]
- 0.00048 mM for [3-(4-isopropylphenyl)oxiran-2-yl](phenyl)methanone (IC50 is 0.00048 mM); Homo sapiens [Morisseau 1998]
- 0.00048 mM for N-(2-phenylcyclopropyl)-4-(1H-pyrazol-1-yl)piperidine-1-carboxamide; Homo sapiens [Shen 2009d]
- 0.00048 mM for N-[5-[2-(2-ethoxyethoxy)ethoxy]pentyl]-N'-(4-hydroxyadamantan-1-yl)urea (pH 7.4, 37°C); Homo sapiens [Liu 2015]
- 0.00049 mM for [3-(2-naphthyl)oxiran-2-yl](phenyl)methanone (IC50 is 0.00049 mM); Mus musculus [Morisseau 1998]
- 0.0005 mM for APAU (pH 7.5, 30°C); Canis lupus [Hwang 2007]
- 0.0005 mM for N-(2,4-dichlorobenzyl)-6-[2-(pyrrolidin-1-yl)ethyl]pyridine-3-carboxamide; Rattus norvegicus [Taylor 2009]
- 0.00051 mM for 2-([[2-(adamantan-1-yl)ethyl]amino]methyl)phenol (37°C, pH 7.0); Homo sapiens [Amano 2015]
- 0.00051 mM for [3-(2-naphthyl)oxiran-2-yl](phenyl)methanol (IC50 is 0.00051 mM); Mus musculus [Morisseau 1998]
- 0.00051 mM for [3-(4-phenoxycyclohexa-1,5-dien-1-yl)oxiran-2-yl](phenyl)methanone (IC50 is 0.00051 mM); Homo sapiens [Morisseau 1998]
- 0.00052 mM for 6-amino-N-(2,4-dichlorobenzyl)pyridine-3-carboxamide; Homo sapiens [Taylor 2009]
- 0.0005293 mM for N,N'-hexane-1,6-diylbis[N'-[4-(adamantan-1-yl)phenyl]urea] (pH 7.4, 37°C); Homo sapiens [Burmistrov 2018]
- 0.00053 mM for 2-hydroxy-N-[3-(3-morpholin-4-ylpropoxy)phenyl]-4-[(3S,5S)-tricyclo[3.3.1.13,7]dec-1-yl]butanamide; Homo sapiens [Anandan 2009]
- 0.00055 mM for 3-methyl-3-phenyl-N-(pyridin-4-yl)piperidine-1-carboxamide; Homo sapiens [Shen 2009b]
- 0.00055 mM for N1-(adamant-2-yl)-N2-(3-phenylpropyloxy)oxalamide (in 25 mM Bis-Tris/HCl, pH 7.0, at 30°C); Homo sapiens [Kim 2014]
- 0.00057 mM for ethyl 2-ethyl 3-[4-(N-((4-trifluoromethyl)benzyl)benzamide)]-propanoate (pH 7.0, 22°C); Homo sapiens [Bloecher 2016]
- 0.0006 mM for (4-bromophenyl)(3-phenyloxiran-2-yl)methanone (IC50 is 0.0006 mM); Mus musculus [Morisseau 1998]
- 0.0006 mM for 2,3-epoxy-1-(4-bromophenyl)-3-phenyl-propan-1-one (IC50: 0.0006 mM); Mus musculus [Morisseau 2000]
- 0.000605 mM for N,N'-butane-1,4-diylbis[N'-[2-(adamantan-1-yl)-2-phenylethyl]urea] (pH 7.4, 37°C); Homo sapiens [Burmistrov 2018]
- 0.000611 mM for ethyl 1-[4-([[4-(trifluoromethoxy)phenyl]carbamoyl]amino)benzyl]-1H-pyrrole-2-carboxylate (in 25 mM Bis-Tris-HCl, pH 7.0, at 37°C); Homo sapiens [la Buscato 2012]
- 0.000613 mM for 1-(3-hydroxypropyl)-3-tricyclo[3.3.1.13,7]dec-1-ylurea (recombinant enzyme expressed in Escherichia coli); Homo sapiens [Nishi 2010]
- 0.00062 mM for ethyl 2-ethyl 3-[4-(N-((4-methoxy)benzyl)benzamide)]-propanoate (pH 7.0, 22°C); Homo sapiens [Bloecher 2016]
- 0.00063 mM for 1-[4-methyl-6-(methylamino)-1,3,5-triazin-2-yl]-N-[3-(trifluoromethoxy)benzyl]piperidine-4-carboxamide (pH and temperature not specified in the publication); Rattus norvegicus [Thalji 2013]
- 0.00063 mM for [3-(4-nitrophenyl)oxiran-2-yl](phenyl)methanone (IC50 is 0.00063 mM); Homo sapiens [Morisseau 1998]
- 0.00064 mM for 1-[(2,4-dimethylphenyl)sulfonyl]-N-[3-(trifluoromethyl)phenyl]piperidine-4-carboxamide (pH and temperature not specified in the publication); Homo sapiens [Pecic 2013]
- 0.00065 mM for [3-(4-heptylphenyl)oxiran-2-yl](phenyl)methanone (IC50 is 0.00065 mM); Mus musculus [Morisseau 1998]
- 0.000685 mM for N-[2-[4-(benzyloxy)phenyl]ethyl]-2-oxo-4-[(3S,5S)-tricyclo[3.3.1.13,7]dec-1-yl]butanamide; Homo sapiens [Anandan 2009]
- 0.00069 mM for N-cyclohexyl(dodecylamino)carboxamide (crude extract from gonads); Strongylocentrotus purpuratus [Harris 2008]
- 0.0007 mM for 2,3-epoxy-3-(4-bromophenyl)-1-phenyl-propan-1-one (IC50: 0.0007 mM); Mus musculus [Morisseau 2000]
- 0.0007 mM for [3-(4-bromophenyl)oxiran-2-yl](phenyl)methanone (IC50 is 0.0007 mM); Mus musculus [Morisseau 1998]
- 0.0007 mM for N-(3-phenyl-propyl)-nicotinamide; Homo sapiens [Eldrup 2009]
- 0.00072 mM for [3-(2-naphthyl)oxiran-2-yl](phenyl)methanol (IC50 is 0.00072 mM); Homo sapiens [Morisseau 1998]
- 0.000747 mM for 1-[2-[(cyclohexylcarbamoyl)amino]benzyl]-1H-pyrrole-2-carboxylic acid (in 25 mM Bis-Tris-HCl, pH 7.0, at 37°C); Homo sapiens [la Buscato 2012]
- 0.000779 mM for N,N'-1,4-phenylenebis[N'-[(adamantan-1-yl)methyl]urea] (pH 7.4, 37°C); Homo sapiens [Burmistrov 2018]
- 0.0007796 mM for 1,4-(phenylene)bis[[(adamant-1-yl)methyl]urea] (pH and temperature not specified in the publication); Homo sapiens [Burmistrov 2014]
- 0.000813 mM for 1-(3-hydroxypropyl)-3-tricyclo[3.3.1.13,7]dec-1-ylurea (recombinant enzyme expressed in Sf9 cells); Homo sapiens [Nishi 2010]
- 0.000838 mM for N1-(adamant-1-ylmethyl)-N2-(benzyloxy)oxalamide (in 25 mM Bis-Tris/HCl, pH 7.0, at 30°C); Homo sapiens [Kim 2014]
- 0.00084 mM for N-(naphthalen-1-yl)-1,2-benzoxazol-3-amine; Homo sapiens [Shen 2009c]
- 0.00085 mM for [3-(2-naphthyl)oxiran-2-yl](phenyl)methanone (IC50 is 0.00085 mM); Homo sapiens [Morisseau 1998]
- 0.00087 mM for N-[5-[2-(2-ethoxyethoxy)ethoxy]pentyl]-N'-(4-hydroxyadamantan-1-yl)urea (pH 7.4, 37°C); Homo sapiens [Liu 2015]
- 0.00089 mM for 2,3-epoxy-1-(4-bromophenyl)-3-phenyl-propan-1-one (IC50: 0.00089 mM); Solanum tuberosum [Morisseau 2000]
- 0.0009 mM for 2-ethyl-3-[3-(N-((2-trifluoromethyl)benzyl)benzamide)]-propionic acid (pH 7.0, 22°C); Homo sapiens [Bloecher 2016]
- 0.0009 mM for ethyl 2-ethyl 3-[4-(N-((4-trifluoromethoxy)benzyl)-benzamide)]propanoate (pH 7.0, 22°C); Homo sapiens [Bloecher 2016]
- 0.0009 mM for ethyl 2-ethyl-3-[4-(N-((2-methyl)benzyl)benzamide)]-propanoate (pH 7.0, 22°C); Homo sapiens [Bloecher 2016]
- 0.00091 mM for N-cyclohexyl(dodecylamino)carboxamide (recombinant SPEH1); Strongylocentrotus purpuratus [Harris 2008]
- 0.000943 mM for 1-[3-([[4-(trifluoromethoxy)phenyl]carbamoyl]amino)benzyl]-1H-pyrrole-2-carboxylic acid (in 25 mM Bis-Tris-HCl, pH 7.0, at 37°C); Homo sapiens [la Buscato 2012]
- 0.00096 mM for N-(biphenyl-3-yl)-1,2-benzoxazol-3-amine; Homo sapiens [Shen 2009c]
- 0.000997 mM for 1,8-(octamethylene)bis[(adamant-1-yl)urea] (pH and temperature not specified in the publication); Homo sapiens [Burmistrov 2014]
- 0.001 mM for 1-[(2,4-dichlorobenzyl)carbamoyl]piperidine-4-carboxylic acid; Rattus norvegicus [Eldrup 2010]
- 0.001 mM for 4'-[([2-(trifluoromethyl)phenyl]methyl)carbamoyl][1,1'-biphenyl]-3-carboxylic acid (pH 7.0, 22°C); Homo sapiens [Bloecher 2016]
- 0.001 mM for N-(4-(N2-(tetrahydro-2H-pyran-2-yloxy)oxalamido)benzyl)adamantanecarboxamide (in 25 mM Bis-Tris/HCl, pH 7.0, at 30°C); Homo sapiens [Kim 2014]
- 0.001 mM for N-benzyltricyclo[3.3.1.13,7]decane-1-carboxamide (IC50 above 0.001 mM, in 25 mM Bis-Tris/HCl, pH 7.0, at 30°C); Homo sapiens [Kim 2014]
- 0.0011 mM for 4-(3-hydroxy-4-methyl-1,2-oxazol-5-yl)-N-(2-phenylcyclopropyl)piperidine-1-carboxamide; Homo sapiens [Shen 2009d]
- 0.0011 mM for moracin B (pH 7, temperature not specified in the publication); Homo sapiens [Li 2020]
- 0.0011 mM for N-(2-phenylcyclopropyl)-4-(1H-1,2,4-triazol-1-yl)piperidine-1-carboxamide; Homo sapiens [Shen 2009d]
- 0.0011 mM for N-[4-(benzyloxy)phenyl]-2-oxo-3-[(3S,5S)-tricyclo[3.3.1.13,7]dec-1-yl]propanamide; Homo sapiens [Anandan 2009]
- 0.0011 mM for N-[4-(trifluoromethyl)phenyl][1,2]oxazolo[4,5-b]pyridin-3-amine; Homo sapiens [Shen 2009c]
- 0.0012 mM for 2,3-epoxy-1-(4-fluorophenyl)-3-phenyl-propan-1-one (IC50: 0.0012 mM); Solanum tuberosum [Morisseau 2000]
- 0.0012 mM for 2-ethyl 3-[4-(N-(4-fluoro(2-trifluoromethyl)benzyl)-benzamide)]propionic acid (pH 7.0, 22°C); Homo sapiens [Bloecher 2016]
- 0.0012 mM for moracin J (pH 7, temperature not specified in the publication); Homo sapiens [Li 2020]
- 0.0012 mM for N-(naphthalen-2-yl)-1,2-benzoxazol-3-amine; Homo sapiens [Shen 2009c]
- 0.0012 mM for N-[4-(trifluoromethyl)benzyl]-1,2-benzoxazol-3-amine; Homo sapiens [Shen 2009c]
- 0.0012 mM for N-benzyl-6-(3,3,3-trifluoropropoxy)pyridine-3-carboxamide; Homo sapiens [Taylor 2009]
- 0.0013 mM for 2,3-epoxy-3-(4-fluorophenyl)-1-phenyl-propan-1-one (IC50: 0.0013 mM); Mus musculus [Morisseau 2000]
- 0.0013 mM for [3-(4-fluorophenyl)oxiran-2-yl](phenyl)methanone (IC50 is 0.0013 mM); Mus musculus [Morisseau 1998]
- 0.00134 mM for 2-[methoxy(phenyl)methyl]-3-(2-naphthyl)oxirane (IC50 is 0.00134 mM); Homo sapiens [Morisseau 1998]
- 0.001364 mM for N,N'-1,2-phenylenebis[N'-[(adamantan-1-yl)methyl]urea] (pH 7.4, 37°C); Homo sapiens [Burmistrov 2018]
- 0.00137 mM for 2,3-epoxy-1-(4-phenylphenyl)-3-phenyl-propan-1-one (IC50: 0.00137 mM); Mus musculus [Morisseau 2000]
- 0.0014 mM for (4-iodophenyl)(3-phenyloxiran-2-yl)methanone (IC50 is 0.0014 mM); Mus musculus [Morisseau 1998]
- 0.0014 mM for 2,3-epoxy-1-(4-ethylphenyl)-3-phenyl-propan-1-one (IC50: 0.0014 mM); Solanum tuberosum [Morisseau 2000]
- 0.0014 mM for 2-naphthyl(3-phenyloxiran-2-yl)methanone (IC50 is 0.0014 mM); Mus musculus [Morisseau 1998]
- 0.0014 mM for [4-(allyloxy)phenyl](3-phenyloxiran-2-yl)methanone (IC50 is 0.0014 mM); Mus musculus [Morisseau 1998]
- 0.00144 mM for 1,8-(octamethylene)bis[[(adamant-1-yl)sec-butyl-1]urea] (pH and temperature not specified in the publication); Homo sapiens [Burmistrov 2014]
- 0.0015 mM for (4-nitrophenyl)(3-phenyloxiran-2-yl)methanone (IC50 is 0.0015 mM); Mus musculus [Morisseau 1998]
- 0.0015 mM for 2,3-epoxy-1-(4-nitroxyphenyl)-3-phenyl-propan-1-one (IC50: 0.0015 mM); Mus musculus [Morisseau 2000]
- 0.0015 mM for 2-ethyl-3-[4-(N-((4-chloro)benzyl)benzamide)]propionic acid (pH 7.0, 22°C); Homo sapiens [Bloecher 2016]
- 0.0015 mM for 3-(hydroxymethyl)-N-(2-methylbenzyl)piperidine-1-carboxamide; Rattus norvegicus [Eldrup 2010]
- 0.0015 mM for N-(2,4-dichlorobenzyl)-6-[2-(pyrrolidin-1-yl)ethyl]pyridine-3-carboxamide; Homo sapiens [Taylor 2009]
- 0.0015 mM for N1-(adamant-2-yl)-N2-(4-methoxycarbonylbenzyloxy)oxalamide (in 25 mM Bis-Tris/HCl, pH 7.0, at 30°C); Homo sapiens [Kim 2014]
- 0.00154 mM for N-[2-[4-(benzyloxy)phenyl]ethyl]-2-oxo-3-[(3S,5S)-tricyclo[3.3.1.13,7]dec-1-yl]propanamide; Homo sapiens [Anandan 2009]
- 0.001585 mM for 1-[6-methyl-4-(methylamino)pyridin-2-yl]-N-[2-(trifluoromethyl)benzyl]piperidine-4-carboxamide (pH and temperature not specified in the publication); Rattus norvegicus [Thalji 2013]
- 0.0016 mM for (2S,3S)-2,3-epoxy-3-(4-nitrophenyl)glycidol (IC50 is 0.0016 mM, the S-enantiomer is a 750fold better inhibitor compared to the R-isomer); Mus musculus [Dietze 1991]
- 0.0016 mM for 2-ethyl-3-[4-(N-((2-trifluoromethyl)benzyl)benzamide)]-propionic acid (pH 7.0, 22°C); Homo sapiens [Bloecher 2016]
- 0.0016 mM for N-(2-methoxybenzyl)-1-[4-methyl-6-(methylamino)-1,3,5-triazin-2-yl]piperidine-4-carboxamide (pH and temperature not specified in the publication); Rattus norvegicus [Thalji 2013]
- 0.0017 mM for (4-methylphenyl)(3-phenyloxiran-2-yl)methanone (IC50 is 0.0017 mM); Mus musculus [Morisseau 1998]
- 0.0017 mM for 2,3-epoxy-1-(4-ethylphenyl)-3-phenyl-propan-1-one (IC50: 0.0017 mM); Mus musculus [Morisseau 2000]
- 0.0017 mM for 2,3-epoxy-3-(4-n-butylphenyl)-1-phenyl-propan-1-one (IC50: 0.0017 mM); Arabidopsis thaliana [Morisseau 2000]
- 0.0017 mM for ethyl 2-ethyl 3-[4-(N-((4-chloro)benzyl)benzamide)]-propanoate (pH 7.0, 22°C); Homo sapiens [Bloecher 2016]
- 0.0017 mM for N-(4-[(3-phenyloxiran-2-yl)carbonyl]phenyl)acetamide (IC50 is 0.0017 mM); Mus musculus [Morisseau 1998]
- 0.0017 mM for racemic 2,3-epoxy-3-(4-nitrophenyl)-1-phenyl-1-propanol (IC50 is 0.0017 mM); Mus musculus [Dietze 1991]
- 0.001792 mM for N,N'-butane-1,4-diylbis[N'-[4-(adamantan-1-yl)phenyl]urea] (pH 7.4, 37°C); Homo sapiens [Burmistrov 2018]

References:
[Morisseau 2000] Morisseau, C.; Beetham, J.K.; Pinot, F.; Debernard, S.; Newman, J.W.; Hammock, B.D. Cress and potato soluble epoxide hydrolases: purification, biochemical characterization, and comparison to mammalian enzymes (2000), Arch. Biochem. Biophys., 378, 321-332.
[Morisseau 1998] Morisseau, C.; Du, G.; Newman, J.W.; Hammock, B.D. Mechanism of mammalian soluble epoxide hydrolase inhibition by chalcone oxide derivatives (1998), Arch. Biochem. Biophys., 356, 214-228.
[Dietze 1991] Dietze, E.C.; Kuwano, E.; Casa, J.; Hammock, B.D. Inhibition of cytosolic epoxide hydrolase by trans-3-phenylglycidols (1991), Biochem. Pharmacol., 42, 1163-1175.
[Hwang 2007] Hwang, S.H.; Tsai, H.J.; Liu, J.Y.; Morisseau, C.; Hammock, B.D. Orally bioavailable potent soluble epoxide hydrolase inhibitors (2007), J. Med. Chem., 50, 3825-3840.
[Anandan 2009] Anandan, S.K.; Do, Z.N.; Webb, H.K.; Patel, D.V.; Gless, R.D. Non-urea functionality as the primary pharmacophore in soluble epoxide hydrolase inhibitors (2009), Bioorg. Med. Chem. Lett., 19, 1066-1070.
[Xie 2009] Xie, Y.; Liu, Y.; Gong, G.; Smith, D.H.; Yan, F.; Rinderspacher, A.; Feng, Y.; Zhu, Z.; Li, X.; Deng, S.X.; Branden, L.; Vidovi?, D.; Chung, C.; Schuerer, S.; Morisseau, C.; Hammock, B.D.; Landry, D.W. Discovery of potent non-urea inhibitors of soluble epoxide hydrolase (2009), Bioorg. Med. Chem. Lett., 19, 2354-2359.
[Harris 2008] Harris, T.R.; Aronov, P.A.; Hammock, B.D. Soluble epoxide hydrolase homologs in Strongylocentrotus purpuratus suggest a gene duplication event and subsequent divergence (2008), DNA Cell Biol., 27, 467-477.
[Shen 2009b] Shen, H.C.; Ding, F.X.; Deng, Q.; Xu, S.; Chen, H.S.; Tong, X.; Tong, V.; Zhang, X.; Chen, Y.; Zhou, G.; Pai, L.Y.; Alonso-Galicia, M.; Zhang, B.; Roy, S.; Tata, J.R.; Berger, J.P.; Colletti, S.L. Discovery of 3,3-disubstituted piperidine-derived trisubstituted ureas as highly potent soluble epoxide hydrolase inhibitors (2009), Bioorg. Med. Chem. Lett., 19, 5314-5320.
[Shen 2009c] Shen, H.C.; Ding, F.X.; Deng, Q.; Xu, S.; Tong, X.; Zhang, X.; Chen, Y.; Zhou, G.; Pai, L.Y.; Alonso-Galicia, M.; Roy, S.; Zhang, B.; Tata, J.R.; Berger, J.P.; Colletti, S.L. A strategy of employing aminoheterocycles as amide mimics to identify novel, potent and bioavailable soluble epoxide hydrolase inhibitors (2009), Bioorg. Med. Chem. Lett., 19, 5716-5721.
[Taylor 2009] Taylor, S.J.; Soleymanzadeh, F.; Eldrup, A.B.; Farrow, N.A.; Muegge, I.; Kukulka, A.; Kabcenell, A.K.; De Lombaert, S. Design and synthesis of substituted nicotinamides as inhibitors of soluble epoxide hydrolase (2009), Bioorg. Med. Chem. Lett., 19, 5864-5868.
[Eldrup 2010] Eldrup, A.B.; Soleymanzadeh, F.; Farrow, N.A.; Kukulka, A.; De Lombaert, S. Optimization of piperidyl-ureas as inhibitors of soluble epoxide hydrolase (2010), Bioorg. Med. Chem. Lett., 20, 571-575.
[Tsai 2010] Tsai, H.J.; Hwang, S.H.; Morisseau, C.; Yang, J.; Jones, P.D.; Kasagami, T.; Kim, I.H.; Hammock, B.D. Pharmacokinetic screening of soluble epoxide hydrolase inhibitors in dogs (2010), Eur. J. Pharm. Sci., 40, 222-238.
[Shen 2009d] Shen, H.; Ding, F.; Wang, S.; Deng, Q.; Zhang, X.; Chen, Y.; Zhou, G.; Xu, S.; Chen, H.; Tong, X.; Tong, V.; Mitra, K.; Kumar, S.; Tsai, C.; Stevenson, A.; Pai, L.; Alonso-Galicia, M.; Chen, X.; Soisson, S.; Roy, S.; Zhang, B.; Tata, J.; Berger, J.; Colle Discovery of a highly potent, selective, and bioavailable soluble epoxide hydrolase inhibitor with excellent ex vivo target engagement (2009), J. Med. Chem., 52, 5009-5012.
[Eldrup 2009] Eldrup, A.B.; Soleymanzadeh, F.; Taylor, S.J.; Muegge, I.; Farrow, N.A.; Joseph, D.; McKellop, K.; Man, C.C.; Kukulka, A.; De Lombaert, S. Structure-based optimization of arylamides as inhibitors of soluble epoxide hydrolase (2009), J. Med. Chem., 52, 5880-5895.
[Nishi 2010] Nishi, K.; Kim, I.H.; Ma, S.J. Expression of the human soluble epoxide hydrolase in Escherichia coli by auto-induction for the study of high-throughput inhibition assays (2010), Protein Expr. Purif., 69, 34-38.
[Thalji 2013] Thalji, R.K.; McAtee, J.J.; Belyanskaya, S.; Brandt, M.; Brown, G.D.; Costell, M.H.; Ding, Y.; Dodson, J.W.; Eisennagel, S.H.; Fries, R.E.; Gross, J.W.; Harpel, M.R.; Holt, D.A.; Israel, D.I.; Jolivette, L.J.; Krosky, D.; Li, H.; Lu, Q.; Mandichak, T.; Roethke, T.; Schnackenberg, C.G.; Schwartz, B.; Shewchuk, L.M. Discovery of 1-(1,3,5-triazin-2-yl)piperidine-4-carboxamides as inhibitors of soluble epoxide hydrolase (2013), Bioorg. Med. Chem. Lett., 23, 3584-3588.
[Pecic 2013] Pecic, S.; Pakhomova, S.; Newcomer, M.E.; Morisseau, C.; Hammock, B.D.; Zhu, Z.; Rinderspacher, A.; Deng, S.X. Synthesis and structure-activity relationship of piperidine-derived non-urea soluble epoxide hydrolase inhibitors (2013), Bioorg. Med. Chem. Lett., 23, 417-421.
[Burmistrov 2014] Burmistrov, V.; Morisseau, C.; Lee, K.S.; Shihadih, D.S.; Harris, T.R.; Butov, G.M.; Hammock, B.D. Symmetric adamantyl-diureas as soluble epoxide hydrolase inhibitors (2014), Bioorg. Med. Chem. Lett., 24, 2193-2197.
[Kim 2014] Kim, I.H.; Lee, I.H.; Nishiwaki, H.; Hammock, B.D.; Nishi, K. Structure-activity relationships of substituted oxyoxalamides as inhibitors of the human soluble epoxide hydrolase (2014), Bioorg. Med. Chem., 22, 1163-1175.
[la Buscato 2012] la Buscato, E.; Bloecher, R.; Lamers, C.; Klingler, F.M.; Hahn, S.; Steinhilber, D.; Schubert-Zsilavecz, M.; Proschak, E. Design and synthesis of dual modulators of soluble epoxide hydrolase and peroxisome proliferator-activated receptors (2012), J. Med. Chem., 55, 10771-10775.
[Liu 2015] Liu, J.Y.; Tsai, H.J.; Morisseau, C.; Lango, J.; Hwang, S.H.; Watanabe, T.; Kim, I.H.; Hammock, B.D. In vitro and in vivo metabolism of N-adamantyl substituted urea-based soluble epoxide hydrolase inhibitors (2015), Biochem. Pharmacol., 98, 718-731 .
[Burmistrov 2018] Burmistrov, V.; Morisseau, C.; Harris, T.R.; Butov, G.; Hammock, B.D. Effects of adamantane alterations on soluble epoxide hydrolase inhibition potency, physical properties and metabolic stability (2018), Bioorg. Chem., 76, 510-527 .
[Amano 2015] Amano, Y.; Tanabe, E.; Yamaguchi, T. Identification of N-ethylmethylamine as a novel scaffold for inhibitors of soluble epoxide hydrolase by crystallographic fragment screening (2015), Bioorg. Med. Chem., 23, 2310-2317 .
[Bloecher 2016] Bloecher, R.; Lamers, C.; Wittmann, S.K.; Merk, D.; Hartmann, M.; Weizel, L.; Diehl, O.; Brueggerhoff, A.; Boss, M.; Kaiser, A.; Schader, T.; Goebel, T.; Grundmann, M.; Angioni, C.; Heering, J.; Geisslinger, G.; Wurglics, M.; Kostenis, E.; Bruene, B.; Steinhilber, D.; Schubert-Zsilavecz, M.; Kahn, K.a.h.n.t. N-Benzylbenzamides a novel merged scaffold for orally available dual soluble epoxide hydrolase/peroxisome proliferator-activated receptor gamma modulators (2016), J. Med. Chem., 59, 61-81 .
[Meirer 2016] Meirer, K.; Glatzel, D.; Kretschmer, S.; Wittmann, S.K.; Hartmann, M.; Bloecher, R.; Angioni, C.; Geisslinger, G.; Steinhilber, D.; Hofmann, B.; Fuerst, R.; Proschak, E. Design, synthesis and cellular characterization of a dual inhibitor of 5-lipoxygenase and soluble epoxide hydrolase (2016), Molecules, 22, 45-54 .
[Li 2020] Li, H.X.; Heo, M.; Go, Y.; Kim, Y.S.; Kim, Y.H.; Yang, S.Y.; Li, W. Coumarin and moracin derivatives from mulberry leaves (Morus alba L.) with soluble epoxide hydrolase inhibitory activity (2020), Molecules, 25, 3967.